GDP-L-fucose salvage (Mouse)
GO-CAM causal activity model. Organism: Mus musculus.
Gene products: Fcsk, Fpgt, Fuom, Slc2a1, Slc35c1

Steps, upstream to downstream:
1. racemase and epimerase activity, acting on carbohydrates and derivatives, enabled by Fuom [direct assay: PMID 17602138, PMID 19524593]
   alpha-L-fucose => beta-L-fucose
   occurs in: cytosol [PMID 17602138]
   part of: GDP-L-fucose salvage [PMID 17602138]
   provides input for step 4 (Fcsk fucokinase activity)

2. GDP-fucose transmembrane transporter activity, enabled by Slc35c1 [mutant phenotype: PMID 17276979]
   ends in: Golgi lumen [PMID 17276979]
   input: GDP-beta-L-fucose(2-) [PMID 17276979]
   occurs in: Golgi membrane [PMID 17276979]
   part of: GDP-L-fucose salvage [PMID 17276979]
   starts from: cytosol [PMID 17276979]

3. fucose transmembrane transporter activity, enabled by Slc2a1 [direct assay: PMID 36423686]
   ends in: cytosol [PMID 36423686]
   occurs in: plasma membrane [PMID 36423686]
   starts from: extracellular region [PMID 36423686]
   is causally upstream of, positive effect (+) step 4 (Fcsk fucokinase activity) [direct assay: PMID 36423686]

4. fucokinase activity, enabled by Fcsk [direct assay: PMID 14686921, PMID 15694600]
   ATP(4-) + beta-L-fucose => beta-L-fucose 1-phosphate(2-) + ADP(3-)
   occurs in: cytosol [PMID 30503518]
   part of: GDP-L-fucose salvage [PMID 14686921]
   provides input for step 5 (Fpgt fucose-1-phosphate guanylyltransferase activity)

5. fucose-1-phosphate guanylyltransferase activity, enabled by Fpgt [direct assay: PMID 14686921]
   beta-L-fucose 1-phosphate(2-) + GTP(4-) => GDP-beta-L-fucose(2-) + diphosphate(3-)
   occurs in: cytosol
   part of: GDP-L-fucose salvage [PMID 14686921]